Reaction: S-Adenosyl-L-methionine + TRIBOA glucoside <-> S-Adenosyl-L-homocysteine + DIMBOA glucoside (SABIO-RK)
Pathways: Benzoxazinoid biosynthesis; Biosynthesis of secondary metabolites
KEGG Reaction: R08973
MetaNetX Reaction: MNXR150478

Zea mays: 2,4,7-trihydroxy-1,4-benzoxazin-3-one-glucoside 7-O-methyltransferase (EC 2.1.1.241), BX7 (B1P123). Source: Elucidation of the final reactions of DIMBOA-glucoside biosynthesis in maize: characterization of Bx6 and Bx7 (PMID 18192444).
  - S-Adenosyl-L-methionine + TRIBOA glucoside => DIMBOA glucoside + S-Adenosyl-L-homocysteine; tissue seedling; rate law Michaelis-Menten; recombinant; pH 7, 30 °C; Km(TRIBOA glucoside) 0.000272 ± 1.2e-05 M, concentration(S-Adenosyl-L-methionine) 0.0002 M, kcat/Km(TRIBOA glucoside) 910 ± 340 M^-1 s^-1, kcat 0.249 ± 0.004 s^-1, Vmax 6.79e-06 ± 1.1e-07 katal g^-1, concentration(unknown compound) 0.02 mg/ml